CellML model, repository ModelEngineering/ExplorerSB: A delay-differential equation model of the feedback-controlled hypothalamus-pituitary-adrenal axis in humans

Publication: PMID 15716298

This CellML model runs in OpenCell but it does not replicate the published results (paramteter values for delta1 2 and 3 have been taken from the legend of figure 3 in the published paper, and initial conditions for x, y and z have been taken from the grpahs in figure 3). The inability of the CellML model to replicate the published results is most likely to be due to the lack of time delays in the CellML model (which currently can not be described). The units are all dimensionless and are therefore consistent, however expressing time as "dimensionless" means that the model cannot be run in COR.
ABSTRACT: The present work develops and analyses a model system of delay-differential equations which describes the core dynamics of the stress-responsive hypothalamus-pituitary-adrenal axis. This neuroendocrine ensemble exhibits prominent pulsatile secretory patterns governed by nonlinear and time-delayed feedforward and feedback signal interchanges. Formulation and subsequent bifurcation analysis of the model provide a qualitative and mathematical frame work for a better understanding of the delayed responsive mechanisms as well as the dynamic variations in different pathological situations.
The original paper reference is cited below:
A delay-differential equation model of the feedback-controlled hypothalamus-pituitary-adrenal axis in humans, Yongwimon Lenbury and Pornsarp Pornsawad, 2005, Mathematical Medicine and Biology, 22, 15-33. PubMed ID: 15716298
It should be noted that in its current form, the CellML description of the this model is unable to perfectly capture the simulation results of the published model, this is due to the time delays which are difficult to describe in the CellML code.

Component x
  values: x = 1
  d(x)/dtime = delta1 * exp(beta * (1 - y^2)) - delta1 * x
Component y
  values: y = 0.01
  d(y)/dtime = delta2 * x * exp(beta * (1 - z^2)) - delta2 * y
Component z
  values: z = 0.01
  d(z)/dtime = delta3 * y - delta3 * z
Component model_parameters
  values: delta1 = 0.5, delta2 = 0.38, delta3 = 0.6, beta = 1.091